An enzyme

[Reaction]
- 2-amino-2-deoxy-D-gluconate 6-phosphate = 2-dehydro-3-deoxy-6-phospho-D-gluconate + NH3

[Reactions in KEGG]
- D-Glucosaminate-6-phosphate <=> 2-Dehydro-3-deoxy-6-phospho-D-gluconate + Ammonia (R10408)

[Substrates]
- 2-amino-2-deoxy-D-gluconate 6-phosphate

[Products]
- 2-dehydro-3-deoxy-6-phospho-D-gluconate; NH3

[Pathways]
- Pentose phosphate pathway (map00030)

Name of this enzyme: D-glucosaminate-6-phosphate ammonia-lyase
EC 4.3.1.29
Class: Lyases > Carbon-nitrogen lyases > Ammonia-lyases
Systematic name: 2-amino-2-deoxy-D-gluconate 6-phosphate ammonia-lyase (2-dehydro-3-deoxy-6-phospho-D-gluconate-forming)
Also called: DgaE; 6-phospho-D-glucosaminate ammonia-lyase (2-dehydro-3-deoxy-6-phospho-D-gluconate-forming)

[Comment]
- The enzyme, from the bacterium Salmonella typhimurium, is involved in the degradation pathway of 2-amino-2-deoxy-D-gluconate.

[Orthologs]
- D-glucosaminate-6-phosphate ammonia-lyase (dgaE, K17468)

[History]
- EC 4.3.1.29 created 2013

[References]
- Miller KA et al. Salmonella utilizes D-glucosaminate via a mannose family phosphotransferase system permease and associated enzymes. J Bacteriol 195:4057-66 (2013) PMID:23836865
